Glycan: (Ribf)2 (P)1
KEGG glycan G09642

Properties:
- Mass: 362.2
- Composition: (Ribf)2 (P)1

Cross-references:
- CCSD
- GlyTouCan: G20289OJ
- JCGGDB: JCGG-STR014850
